Organism: Homo sapiens

Regulation collected from pathway and interaction resources:
- FOXP3 (Forkhead box protein P3) regulates transcription of [this gene product] [HTRIdb; PMID 20554955]
- TP73 (Tumor protein p73) regulates transcription of [this gene product] [HOCOMOCO, HTRIdb, ReMap, DoRothEA confidence C; PMID 21245298]

Intercellular roles and location: intracellular

Target: SBF2
Identifier: Q86WG5
Protein name: Myotubularin-related protein 13